OPI1 (SGD:S000001012)
GO-CAM causal activity model. Organism: Saccharomyces cerevisiae S288C.

Annotated activities:
- OPI1 acts in phospholipid biosynthetic process [mutant phenotype: PMID 1985968]
- OPI1 acts in negative regulation of phospholipid biosynthetic process (part of cellular response to phosphate starvation) [direct assay: PMID 27743455]
- OPI1 acts in negative regulation of transcription by RNA polymerase II [mutant phenotype: PMID 1985968]
- OPI1 acts in positive regulation of transcription by RNA polymerase II [mutant phenotype: PMID 12871953]
- OPI1 acts in endoplasmic reticulum unfolded protein response [mutant phenotype: PMID 16582425]
- OPI1 has phosphatidic acid binding [direct assay: PMID 27480805]
- OPI1 has transcription corepressor activity; input SIN3 [physical interaction: PMID 11454208]
Other statements:
- OPI1 (located in endoplasmic reticulum) [direct assay: PMID 15192221]
- OPI1 (located in nuclear envelope) [direct assay: PMID 15192221]
- OPI1 (located in nuclear membrane) [direct assay: PMID 15455074]
- OPI1 (located in nuclear periphery) [high throughput direct assay: PMID 26928762]
- OPI1 (located in nucleoplasm) [direct assay: PMID 15455074]
- OPI1 (located in nucleus) [direct assay: PMID 15192221]
- OPI1 (located in nucleus) [direct assay: PMID 27663510]